Organism: Arabidopsis thaliana
Source: PlantGSEA

Genes (60):
AT1G29490 HEC1 AT2G18010 IAMT1 ASL15 AT2G21220 ACS11 AT2G32020 MLO4 AT3G55840 AT5G50335 PKS4 IAA5 PHI-1 P1R3 IAA30 GH3.4 SAUR27 ERF6 MAKR4 SAUR9 PMZ AT4G12410 TDR1 AT2G32030
AT2G23270 AT4G37290 AT3G23450 GA20OX1 ACS8 LBD33 BZIP34 GATA23 CYP78A7 AT4G01110 EXLA3 LBD29 AT5G04980 WRKY40 AT4G38820 GH3.1 AT1G69570 CKX6 AT1G22810 BSK5 GRP17 BRU6 AT4G39670 AT2G35290 CRF3
AT5G65610 AT2G37030 FBS1 IAA6 ERF11 AT3G09280 AT4G34770 ACS4 AT3G07000 AT2G21200

Gene set: COVINGTON_AUXIN-NOT-EXPRESSED_UP
Induced by auxin but not expressed (Table S3 PubmedID:17683202)
Collection: Literature
